C1b-C1c:*-O1a:C1c+C8y-C1c+C8y
KEGG reaction class RC01680 (atom-type changes at the reaction centre, the different atoms and the matched atoms)

Substrate-product pairs:
* L-Tyrosyl-[pcp] / beta-Hydroxy-L-tyrosyl-[pcp]

Reactions:
* L-Tyrosyl-[pcp] + Oxygen <=> beta-Hydroxy-L-tyrosyl-[pcp] + H2O (R06752)

Pathways:
* Novobiocin biosynthesis (rn00401)
* Metabolic pathways (rn01100)
* Biosynthesis of secondary metabolites (rn01110)
* Biosynthesis of antibiotics (rn01130)

Orthologs:
* novobiocin biosynthesis protein NovI (K12702)
